Organism: Homo sapiens

Regulation collected from pathway and interaction resources:
1. AR (Androgen receptor) regulates transcription of [this gene product] [HTRIdb; PMID 20610535]
2. FOXP3 (Forkhead box protein P3) regulates transcription of [this gene product] [HTRIdb; PMID 20554955]
3. Binding partners, no direction known: CLEC2D [HINT, HuRI; PMID 33961781]

Intercellular roles and location: cell surface, intracellular, transmembrane

Target: ERMP1
Identifier: Q7Z2K6
Protein name: Endoplasmic reticulum metallopeptidase 1